A KEGG ortholog group

Functional classification:
KEGG Orthology (KO) > Not Included in Pathway or Brite > Poorly characterized > Function unknown

This ortholog is uncharacterized protein.
KEGG ortholog K09894

Genes in model organisms:
Escherichia coli K-12 MG1655: yihI

Cross-references:
COG: COG3078
